MNXR204176: reaction in the MetaNetX namespace

Reaction: 1-O-octadecyl-sn-glycero-3-phosphocholine (MNXM1106897) [side 1] + H(+) (MNXM1) [side 2] + ADP (MNXM40333) [side 2] + phosphate (MNXM9) [side 2] = 1-O-octadecyl-sn-glycero-3-phosphocholine (MNXM1106897) [side 2] + ATP (MNXM3) [side 2] + H2O (WATER) [side 2]
Mass and charge balanced. Transport between compartments.
Compounds:
- 1-O-octadecyl-sn-glycero-3-phosphocholine (MNXM1106897; chebi:75216), C26H56NO6P, charge 0, SMILES CCCCCCCCCCCCCCCCCCOC[C@@H](O)COP(=O)([O-])OCC[N+](C)(C)C
- H(+) (MNXM1; mnx:PROTON), H, charge 1, SMILES [H+]
- ADP (MNXM40333; chebi:456216), C10H12N5O10P2, charge -3, SMILES NC1=NC=NC2=C1N=CN2[C@@H]1O[C@H](COP(=O)([O-])OP(=O)([O-])[O-])[C@@H](O)[C@H]1O
- phosphate (MNXM9; chebi:43474), HO4P, charge -2, SMILES [H]OP(=O)([O-])[O-]
- ATP (MNXM3; chebi:30616), C10H12N5O13P3, charge -4, SMILES NC1=NC=NC2=C1N=CN2[C@@H]1O[C@H](COP(=O)([O-])OP(=O)([O-])OP(=O)([O-])[O-])[C@@H](O)[C@H]1O
- H2O (WATER; mnx:WATER), H2O, charge 0, SMILES [H]O[H]

The same reaction in each source database:
- VMH AK2LGCHOLABCt: Water [cytosol] + ATP [cytosol] + 1-alkyl 2-lysoglycerol 3-phosphocholine [cytosol] => h [cytosol] + ADP [cytosol] + hydrogenphosphate [cytosol] + 1-alkyl 2-lysoglycerol 3-phosphocholine [extracellular]
